Sco-GEM: Cofactor biosynthesis: Folate biosynthesis
Organism: Streptomyces coelicolor A3(2)
1 reaction and 1 gene.
The model file names no subsystems; reactions are grouped by the subsystem or pathway that their identifiers have in BiGG, VMH, KEGG or MetaCyc, so a group may be only a fragment of its pathway.

reaction | equation | compartment | EC | gene rule | PMID
MTHFR3_1: Methylenetetrahydrofolate reductase (NADPH) | 2 H+ + 5,10-Methylenetetrahydrofolate + NADPH -> 5-Methyltetrahydrofolate + NADP+ | cytoplasm | 1.5.1.20 | SCO2103 | -